One subsystem of Nogales2020 - Genome-scale metabolic network of Pseudomonas putida (iJN1462) (BioModels BIOMD0000001093), a genome-scale metabolic model of Pseudomonas putida: 2 reactions and 2 genes.
The model assigns no subsystems; reactions are grouped by the KEGG pathway of their KEGG reaction, so a group may be only a fragment of its pathway.

1. Galactarate dehydratase, EC 4.2.1.42
   D-Galactarate → 5-Dehydro-4-deoxy-D-glucarate + H2O  (cytosol)
   Genes: garD

2. Glucarate dehydratase, EC 4.2.1.40
   D-Glucarate → 5-Dehydro-4-deoxy-D-glucarate + H2O  (cytosol)
   Genes: gudD

Subsystem: Ascorbate and aldarate metabolism